Calprotectin complex
Type: complex
Organism: Homo sapiens
Identifier: SIGNOR-C293
Members: S100A8, S100A9

Targets:
- Calprotectin complex (complex) up-regulates the activity of AGER by binding. PMID 28137827
- Calprotectin complex (complex) stabilizes Tubulin (protein family) by binding. PMID 16690079